Caption: Local diagram of the flavonoid biosynthetic pathway. FNS: flavone synthase; F3H: flavanone 3-hydroxylase; FLS: flavonol synthase; and F3′H: flavonoid 3′-hydroxylase
Paper: HPLC-DAD-ESI-MS Analysis of Flavonoids from Leaves of Different Cultivars of Sweet Osmanthus. Yiguang Wang, et al. Molecules. 2016 Sep;21(9):1224. PMC6274377, F7
Pathway figure: Local diagram of the flavonoid biosynthetic pathway
